O1c-O2b:*-C8y:P1b-P1b
KEGG reaction class RC01282 (atom-type changes at the reaction centre, the different atoms and the matched atoms)

Substrate-product pairs
* Dialkyl phosphate / Aryl dialkyl phosphate
* Paraoxon / Diethylphosphoric acid

Reactions
* Aryl dialkyl phosphate + H2O <=> Dialkyl phosphate + Phenol (R03979)
* Paraoxon + H2O <=> Diethylphosphoric acid + 4-Nitrophenol (R05548)

Pathways
* Aminobenzoate degradation (rn00627)
